Pathway figure: Schematic figure showing that melatonin attenuates mechanical trauma-induced hepatic injury by inhibiting IP3R1-mediated MAMs formation via activating the melatonin receptor-ERK1/2-FoxO1 pathway
Paper: IP3R1-mediated MAMs formation contributes to mechanical trauma-induced hepatic injury and the protective effect of melatonin. Rui Shi, et al. Cell Mol Biol Lett. 2024;29(NA). PMC10836028, F9
Text mining of the figure suggests these Homo sapiens genes: FOXO1, VDAC1, GRP

Caption: Schematic figure showing that melatonin attenuates mechanical trauma-induced hepatic injury by inhibiting IP3R1-mediated MAMs formation via activating the melatonin receptor-ERK1/2-FoxO1 pathway. Melatonin binds to melatonin receptor and induces the phosphorylation of ERK1/2 that subsequently interacts with FoxO1 and induces the phosphorylation and inactivation of the FoxO1. Inactivated FoxO1 reduced FoxO1 binding to the IP3R1 promoter to inhibit IP3R1-mediated MAMs. Subsequently, melatonin-induced downregulation of IP3R1 inhibits MAMs formation and Ca2+ overload, and mitigates mitochondrial dysfunction and mechanical trauma-induced hepatic injury
